RHEA:66108: 2-oxobutanoate + L-cysteine = 2-oxo-3-sulfanylpropanoate + (2S)-2-aminobutanoate

Participants:
- 2-oxobutanoate: CHEBI:16763; formula C4H5O3, charge -1; SMILES CCC(=O)C(=O)[O-]
- L-cysteine [L-cysteine zwitterion]: CHEBI:35235; formula C3H7NO2S, charge 0; SMILES [NH3+][C@@H](CS)C(=O)[O-]
- 2-oxo-3-sulfanylpropanoate [3-mercaptopyruvate]: CHEBI:57678; formula C3H3O3S, charge -1; SMILES O=C([O-])C(=O)CS
- (2S)-2-aminobutanoate [L-α-aminobutyrate zwitterion]: CHEBI:74359; formula C4H9NO2, charge 0; SMILES CC[C@H]([NH3+])C(=O)[O-]
Reaction SMILES (left to right): CCC(=O)C(=O)[O-].[NH3+][C@@H](CS)C(=O)[O-]>>O=C([O-])C(=O)CS.CC[C@H]([NH3+])C(=O)[O-]
Status: approved, chemically balanced.

Enzymes curated in Swiss-Prot (1 proteins, 1 organisms):
- Aedes aegypti (Yellowfever mosquito) (Culex aegypti): KAT, Kynurenine aminotransferase (Q17CS8; experimental; PMID:15556614)

Literature: PMID:15556614
